eIF3 subunits complex (eIF3 subunits complex [cytosol])
Signalling relations curated in SPIKE. Organism: Homo sapiens.
Generated from Reactome eIF3_subunits_complex__cytosol_1

- Complex with members: EIF3J, EIF3F, EIF3B, EIF3H, EIF3K, EIF3E, EIF3I, EIF3C, EIF3D, EIF3A, EIF3G